Organism: Nocardia farcinica IFM 10152
Source: RegPrecise 3
Regulator type: Transcription factor
Size: 1 genes in 1 operons
Method: comparative genomics reconstruction; positions are relative to the first gene's start codon

Regulated operons:
- COG2050. Site: ACTGTACC-(1)-AGGACAAT-(6)-ATCGTCCT at -56 (score 11.4). Genes: COG2050 (nfa20270): Uncharacterized protein, possibly involved in aromatic compounds catabolism.

Regulon: PdxQ3 regulon
Biological process: Pyridoxine/pyridoxal homeostasis
Regulator family: GntR/MocR
Regulator locus tag: nfa20260
Regulog: PdxQ3 - Nocardiaceae
